CPD-17744 (cpd36586) in ModelSEED biochemistry

formula C56H92N8O17PR2S, charge 1; SMILES *[NH2+][C@@H](COP(=O)([O-])OCC(C)(C)[C@@H](O)C(=O)NCCC(=O)NCCSC(=O)[C@@H](NC(=O)[C@@H]1C[C@@H](O)CN1C(=O)[C@@H](NC(=O)C(CCC[NH3+])NC(=O)CCCCCCC/C=C\C/C=C\CCCCC)[C@@H](C)O)[C@@H](O)Cc1ccc(O)cc1)C(*)=O

Synonyms: a lineolate-L-ornithine-L-threonine-trans-hydroxy-L-proline-3-hydroxy-L-homotyrosyl-ACP; a lineolate-L-ornithine-L-threonine-trans-hydroxy-L-proline-3-hydroxy-L-homotyrosyl-[acp]

MetaCyc CPD-17744

Formed in:
- ATP + 3-hydroxy-L-homotyrosine + CPD-17743 <=> ADP + Phosphate + H+ + CPD-17744 (rxn41539)
Consumed in:
- ATP + L-Threonine + CPD-17744 <=> ADP + Phosphate + H+ + CPD-17746 (rxn48505)